Organism: Homo sapiens

Complexes listed under this subunit:
[this subunit] x2 [PDB; PDB:3ljb, PDB:5gtm, PDB:4p4s]

Subunit: MX1